MNXR152021: UDP-glucose:limonin glucosyltransferase

Reaction: UDP (MNXM1102128) + 2 H(+) (MNXM1) + limonin 17-beta-D-glucoside (MNXM3298) = UDP-alpha-D-glucose (MNXM1364019) + limonin (MNXM732269) + H2O (WATER)
Mass and charge balanced.
Compounds:
- UDP (MNXM1102128; chebi:58223), C9H11N2O12P2, charge -3, SMILES O=C1C=CN([C@@H]2O[C@H](COP(=O)([O-])OP(=O)([O-])[O-])[C@@H](O)[C@H]2O)C(=O)N1
- H(+) (MNXM1; mnx:PROTON), H, charge 1, SMILES [H+]
- limonin 17-beta-D-glucoside (MNXM3298; chebi:57626), C32H41O14, charge -1, SMILES CC1(C)O[C@H]2CC(=O)OC[C@]23[C@H]2CC[C@@](C)([C@@H](O[C@@H]4O[C@H](CO)[C@@H](O)[C@H](O)[C@H]4O)C4=COC=C4)[C@@]4(O[C@@H]4C(=O)[O-])[C@]2(C)C(=O)C[C@@H]13
- UDP-alpha-D-glucose (MNXM1364019; chebi:58885), C15H22N2O17P2, charge -2, SMILES O=C1C=CN([C@@H]2O[C@H](COP(=O)([O-])OP(=O)([O-])O[C@H]3O[C@H](CO)[C@@H](O)[C@H](O)[C@H]3O)[C@@H](O)[C@H]2O)C(=O)N1
- limonin (MNXM732269; chebi:16226), C26H30O8, charge 0, SMILES CC1(C)O[C@H]2CC(=O)OC[C@]23[C@H]2CC[C@@]4(C)[C@H](C5=COC=C5)OC(=O)[C@H]5O[C@]54[C@]2(C)C(=O)C[C@@H]13
- H2O (WATER; mnx:WATER), H2O, charge 0, SMILES [H]O[H]
EC numbers: 2.4.1.210 (limonoid glucosyltransferase)

The same reaction in each source database:
- MetaCyc 2.4.1.210-RXN: UDP-alpha-D-glucose + limonin + H2O => UDP + limonin 17-beta-D-glucoside + H+
- Rhea 11256: limonin + UDP-alpha-D-glucose + H2O = limonin 17-beta-D-glucoside + UDP + 2 H(+)
- ModelSEED rxn06898 (UDP-glucose:limonin glucosyltransferase; R05325; Uridine diphosphoglucose-limonoid glucosyltransferase; limonoid glucosyltransferase; uridine diphosphoglucose-limonoid glucosyltransferase): H2O + UDP-glucose + Evodin = UDP + H+ + Glucosyl-limonin
- ModelSEED rxn17563 (limonoid glucosyltransferase; 2.4.1.210-RXN.c; UDP-glucose:limonin glucosyltransferase; uridine diphosphoglucose-limonoid glucosyltransferase): H2O + Evodin + UDP-GLUCOSE = UDP + H+ + Glucosyl-limonin
- ModelSEED rxn35666 (limonoid glucosyltransferase; 2.4.1.210-RXN.c.metaexp.CPD-12575; UDP-glucose:limonin glucosyltransferase; Uridine diphosphoglucose-limonoid glucosyltransferase; uridine diphosphoglucose-limonoid glucosyltransferase): H2O + UDP-glucose + Evodin = UDP + H+ + Glucosyl-limonin
